Nijhout2006_Hepatic_Folate_Metab (BioModels MODEL1007200000)

Publication: PMID 17150100

This is the model described in the article:
In silico experimentation with a model of hepatic mitochondrial folate metabolism.
H. Frederik Nijhout, Michael C Reed, Shi-Ling Lam, Barry Shane, Jesse F Gregory and Cornelia M Ulrich, Theor Biol Med Model 2006,3:40; PubmedID: 17150100 ; DOI: 10.1186/1742-4682-3-40 ;
Abstract:
BACKGROUND: In eukaryotes, folate metabolism is compartmentalized and occurs in both the cytosol and the mitochondria. The function of this compartmentalization and the great changes that occur in the mitochondrial compartment during embryonic development and in rapidly growing cancer cells are gradually becoming understood, though many aspects remain puzzling and controversial.
APPROACH: We explore the properties of cytosolic and mitochondrial folate metabolism by experimenting with a mathematical model of hepatic one-carbon metabolism. The model is based on known biochemical properties of mitochondrial and cytosolic enzymes. We use the model to study questions about the relative roles of the cytosolic and mitochondrial folate cycles posed in the experimental literature. We investigate: the control of the direction of the mitochondrial and cytosolic serine hydroxymethyltransferase (SHMT) reactions, the role of the mitochondrial bifunctional enzyme, the role of the glycine cleavage system, the effects of variations in serine and glycine inputs, and the effects of methionine and protein loading.
CONCLUSION: The model reproduces many experimental findings and gives new insights into the underlying properties of mitochondrial folate metabolism. Particularly interesting is the remarkable stability of formate production in the mitochondria in the face of large changes in serine and glycine input. The model shows that in the presence of the bifunctional enzyme (as in embryonic tissues and cancer cells), the mitochondria primarily support cytosolic purine and pyrimidine synthesis via the export of formate, while in adult tissues the mitochondria produce serine for gluconeogenesis.
This model does not reproduce the results in the article completely, but most steady state concentrations are in a range of 10% around the published values. Also parameterscans give nearly identical results as shown in the article.
In the SBML version model the volumes of the mitochondrion, the cytoplasm and the cell were all set to one to obtain the same equations as described in the supplemental materials of the article. The total folate is equally split between the cytosol and the mitochondrion and divided by 3/4 for the cytosol and 1/4 for the mitochondrion, respectively. To obtain an SBML model in which the volumes of the compartments, cytosol and mito , are used, the model needs to be altered as follows:
for the initial distribution of folate the terms 3/4 and 1/4 have to be replaced by volumes of cytosol and mitochondria respectively
in the transport reactions between mitochondrion and cytosol the stoichiometry of the mitochondrial reactants has to be set from 3 to 1 and in the first part of the according rate laws the factor mito/3 should simply be replaced with mito .
the stoichiometries of src and dmg have to be changed to cell/mito for mitchondrial and cell/cytosol for cytosolic reactions involving these two species.
While the concentrations stay the same after these alteration, the reaction fluxes change by a factor of cytosol and mito for cytosolic and mitchondrial reactions, respectively.
Originally created by libAntimony v1.3 (using libSBML 3.4.1)

Compartments: blood (size 1); cytosol (size 1); mitochondrion (size 1); whole cell (size 1)

Species
- b_met [blood]: initial 30; fixed
- b_gly [blood]: initial 300; fixed
- b_ser [blood]: initial 150; fixed
- GAR [cytosol]: initial 10; fixed
- NADPH [cytosol]: initial 50; fixed
- Betaine [cytosol]: symbol BET; initial 50; fixed
- dUMP [cytosol]: symbol DUMP; initial 20; fixed
- Folate [whole cell]: symbol Fol; initial 20; fixed
- CO2 [mitochondrion]: symbol CO; initial 0; fixed
- Formaldehyde [whole cell]: symbol HCHO; initial 500; fixed
- c_thf [cytosol]
- m_thf [mitochondrion]
- c_5-methyl-THF [cytosol]: symbol c_5mf; initial 0
- c_5-10-methylene-THF [cytosol]: symbol c_2cf; initial 0
- c_5-10-methenyl-THF [cytosol]: symbol c_1cf; initial 0
- c_10-formyl-THF [cytosol]: symbol c_10f; initial 0
- dhf [cytosol]: initial 0
- m_5-10-methylene-THF [mitochondrion]: symbol m_2cf; initial 0
- m_5-10-methenyl-THF [mitochondrion]: symbol m_1cf; initial 0
- m_10-formyl-THF [mitochondrion]: symbol m_10f; initial 0
- AICAR [cytosol]: symbol aic; initial 0
- c_Glycine [cytosol]: symbol c_gly; initial 0
- Homocysteine [cytosol]: symbol hcy; initial 0
- c_ser [cytosol]: initial 0
- S-adenosylhomocysteine [cytosol]: symbol sah; initial 0
- S-adenosylmethionine [cytosol]: symbol sam; initial 0
- methionine [cytosol]: symbol met; initial 0
- c_formate [cytosol]: symbol c_coo; initial 0
- m_Serine [mitochondrion]: symbol m_ser; initial 0
- mit_Glycine [mitochondrion]: symbol m_gly; initial 0
- m_formate [mitochondrion]: symbol m_coo; initial 0
- Sarcosine [whole cell]: symbol src; initial 0
- Dimethylglycine [whole cell]: symbol dmg; initial 0

Reactions
1. V_b_GLY_c: b_gly [blood] <=> c_Glycine [cytosol]
   rate = cytosol * (MM(V_bglyc, K_bglyc, b_gly) - k_out_gly * c_gly)
2. V_b_SER_c: b_ser [blood] <=> c_ser [cytosol]
   rate = cytosol * (MM(V_bserc, K_bserc, b_ser) - k_out_ser * c_ser)
3. V_b_MET_c: b_met [blood] <=> methionine [cytosol]
   rate = cytosol * (MM(V_bmetc, K_bmetc, b_met) - k_out_met * met)
4. VmFTD: m_10-formyl-THF [mitochondrion] <=> m_thf [mitochondrion]
   rate = mito * MM(Vm_mFTD, K_10f_FTD, m_10f)
5. VmSHMT: m_thf [mitochondrion] + m_Serine [mitochondrion] <=> mit_Glycine [mitochondrion] + m_5-10-methylene-THF [mitochondrion]
   rate = mito * (MM_twosubst(Vf_mSHMT, K_thf_SHMT, K_ser_SHMT, m_thf, m_ser) - MM_twosubst(Vr_mSHMT, K_gly_SHMT, K_2cf_SHMT, m_gly, m_2cf))
6. VmFTS: m_thf [mitochondrion] + m_formate [mitochondrion] <=> m_10-formyl-THF [mitochondrion]
   rate = mito * (MM_twosubst(Vf_mFTS, K_thf_mFTS, K_coo_mFTS, m_thf, m_coo) - MM(Vr_mFTS, K_10f_mFTS, m_10f))
7. VmNE: m_thf [mitochondrion] + Formaldehyde [whole cell] <=> m_5-10-methylene-THF [mitochondrion]
   rate = mito * (k1_mNE * m_thf * HCHO - k2_mNE * m_2cf)
8. V_GDC: m_thf [mitochondrion] + mit_Glycine [mitochondrion] <=> m_5-10-methylene-THF [mitochondrion] + CO2 [mitochondrion]
   rate = mito * MM_twosubst(Vm_GDC, K_thf_GDC, K_gly_GDC, m_thf, m_gly)
9. V_SDH: m_thf [mitochondrion] + Sarcosine [whole cell] <=> m_5-10-methylene-THF [mitochondrion] + mit_Glycine [mitochondrion]
   rate = mito * MM_twosubst(Vm_SDH, K_thf_SDH, K_src_SDH, m_thf, src)
10. V_DMGD: m_thf [mitochondrion] + Dimethylglycine [whole cell] <=> m_5-10-methylene-THF [mitochondrion] + Sarcosine [whole cell]
   rate = mito * MM_twosubst(Vm_DMGD, K_thf_DMGD, K_dmg_DMGD, m_thf, dmg)
11. VmMTD: m_5-10-methylene-THF [mitochondrion] <=> m_5-10-methenyl-THF [mitochondrion]
   rate = mito * (MM(Vf_mMTD, K_2cf_MTD, m_2cf) - MM(Vr_MTD, K_1cf_MTD, m_1cf))
12. VmMTCH: m_5-10-methenyl-THF [mitochondrion] <=> m_10-formyl-THF [mitochondrion]
   rate = mito * (MM(Vf_mMTCH, K_1cf_MTCH, m_1cf) - MM(Vr_MTCH, K_10f_MTCH, m_10f))
13. VmSERc: 3 m_Serine [mitochondrion] <=> c_ser [cytosol]
   rate = MM(V_mser, K_mser, m_ser) * mito / 3 - MM(V_cser, K_cser, c_ser) * cytosol
14. VmHCOOHc: 3 m_formate [mitochondrion] <=> c_formate [cytosol]
   rate = k_in_coo * m_coo * mito / 3 - k_out_coo * c_coo * cytosol
15. VmGLYc: 3 mit_Glycine [mitochondrion] <=> c_Glycine [cytosol]
   rate = MM(V_mgly, K_mgly, m_gly) * mito / 3 - MM(V_cgly, K_cgly, c_gly) * cytosol
16. V_MS: c_5-methyl-THF [cytosol] + Homocysteine [cytosol] <=> c_thf [cytosol] + methionine [cytosol]
   rate = cytosol * MM_twosubst(Vm_MS, K_5mf_MS, K_hcy_MS, c_5mf, hcy)
17. V_DHFR: dhf [cytosol] + NADPH [cytosol] <=> c_thf [cytosol]
   rate = cytosol * MM_twosubst(Vm_DHFR, K_dhf_DHFR, K_NADPH_DHFR, dhf, NADPH)
18. VcFTD: c_10-formyl-THF [cytosol] <=> c_thf [cytosol]
   rate = cytosol * MM(Vm_cFTD, K_10f_FTD, c_10f)
19. V_PGT: c_10-formyl-THF [cytosol] + GAR [cytosol] <=> AICAR [cytosol] + c_thf [cytosol]
   rate = cytosol * MM_twosubst(Vm_PGT, K_10f_PGT, K_GAR_PGT, c_10f, GAR)
20. VcFTS: c_thf [cytosol] + c_formate [cytosol] <=> c_10-formyl-THF [cytosol]
   rate = cytosol * MM_twosubst(Vm_cFTS, K_thf_cFTS, K_coo_cFTS, c_thf, c_coo)
21. VcSHMT: c_ser [cytosol] + c_thf [cytosol] <=> c_Glycine [cytosol] + c_5-10-methylene-THF [cytosol]
   rate = cytosol * (MM_twosubst(Vf_cSHMT, K_thf_SHMT, K_ser_SHMT, c_thf, c_ser) - MM_twosubst(Vr_cSHMT, K_gly_SHMT, K_2cf_SHMT, c_gly, c_2cf))
22. VcNE: c_thf [cytosol] + Formaldehyde [whole cell] <=> c_5-10-methylene-THF [cytosol]
   rate = cytosol * (k1_cNE * c_thf * HCHO - k2_cNE * c_2cf)
23. V_TS: dUMP [cytosol] + c_5-10-methylene-THF [cytosol] <=> dhf [cytosol]
   rate = cytosol * MM_twosubst(Vm_TS, K_DUMP_TS, K_2cf_TS, DUMP, c_2cf)
24. V_MTHFR: c_5-10-methylene-THF [cytosol] + NADPH [cytosol] <=> c_5-methyl-THF [cytosol]
   modifiers: S-adenosylmethionine [cytosol], S-adenosylhomocysteine [cytosol]
   rate = cytosol * MM_twosubst(Vm_MTHFR, K_2cf_MTHFR, K_NADPH_MTHFR, c_2cf, NADPH) * 60 / (10 + sam - sah)
25. VcMTD: c_5-10-methylene-THF [cytosol] <=> c_5-10-methenyl-THF [cytosol] + NADPH [cytosol]
   rate = cytosol * (MM(Vf_cMTD, K_2cf_MTD, c_2cf) - MM(Vr_MTD, K_1cf_MTD, c_1cf))
26. VcMTCH: c_5-10-methenyl-THF [cytosol] <=> c_10-formyl-THF [cytosol]
   rate = cytosol * (MM(Vf_cMTCH, K_1cf_MTCH, c_1cf) - MM(Vr_MTCH, K_10f_MTCH, c_10f))
27. V_ART: c_10-formyl-THF [cytosol] + AICAR [cytosol] <=> c_thf [cytosol]
   rate = cytosol * MM_twosubst(Vm_ART, K_10f_ART, K_aic_ART, c_10f, aic)
28. V_BHMT: Homocysteine [cytosol] + Betaine [cytosol] <=> methionine [cytosol] + Dimethylglycine [whole cell]
   modifiers: S-adenosylmethionine [cytosol] (lowers the rate), S-adenosylhomocysteine [cytosol] (lowers the rate)
   rate = cytosol * exp((-0.0021) * (sam + sah)) * exp(0.0021 * 76.7) * MM_twosubst(Vm_BHMT, K_hcy_BHMT, K_bet_BHMT, hcy, BET)
29. V_MATI: methionine [cytosol] <=> S-adenosylmethionine [cytosol]
   rate = cytosol * Vm_MAT1 * met / (Km_MAT1 + met) * (0.23 + 0.8 * exp((-0.0026) * sam))
30. V_MATIII: methionine [cytosol] <=> S-adenosylmethionine [cytosol]
   rate = cytosol * Vm_MAT3 * met^1.21 / (Km_MAT3 + met^1.21) * (1 + 7.2 * sam^2 / (Ka_MAT3^2 + sam^2))
31. V_GNMT: S-adenosylmethionine [cytosol] + c_Glycine [cytosol] <=> S-adenosylhomocysteine [cytosol] + Sarcosine [whole cell]
   modifier: c_5-methyl-THF [cytosol] (lowers the rate)
   rate = cytosol * MM_twosubst(Vm_GNMT, K_sam_GNMT, K_gly_GNMT, sam, c_gly) * 1 / (1 + sah / Ki_GNMT) * 5.88 / (0.35 + c_5mf)
32. V_DNMT: S-adenosylmethionine [cytosol] <=> S-adenosylhomocysteine [cytosol]
   rate = cytosol * Vm_DNMT * sam / (Km_DNMT * (1 + sah / Ki_DNMT) + sam)
33. V_SAHH: S-adenosylhomocysteine [cytosol] <=> Homocysteine [cytosol]
   rate = cytosol * (MM(Vf_SAHH, K_sah_SAHH, sah) - MM(Vr_SAHH, K_hcy_SAHH, hcy))
34. gluconeogenesis_ser: c_ser [cytosol] => (nothing)
   rate = cytosol * 1.2 * c_ser
35. V_CBS: Homocysteine [cytosol] + c_ser [cytosol] => (nothing)
   modifiers: S-adenosylmethionine [cytosol] (raises the rate), S-adenosylhomocysteine [cytosol] (raises the rate)
   rate = cytosol * MM_twosubst(Vm_CBS, K_hcy_CBS, K_ser_CBS, hcy, c_ser) * 1.2 * (sam + sah)^2 / (30^2 + (sam + sah)^2)

Rules and equations
- tot_cfol = c_5mf + c_2cf + c_1cf + c_10f + dhf + c_thf
- tot_mfol = m_thf + m_2cf + m_1cf + m_10f

Functions
- MM(Vmax, Km, S) = Vmax * S / (Km + S)
- MM_twosubst(Vmax, Km1, Km2, S1, S2) = Vmax * S1 * S2 / ((Km1 + S1) * (Km2 + S2))

Parameters
c_cys = 0; c_gsg = 0; e = 2.71828; V_bglyc = 2000; K_bglyc = 150; k_out_gly = 1; V_bserc = 2700; K_bserc = 150; k_out_ser = 1; V_bmetc = 910; K_bmetc = 150; k_out_met = 1
Vm_mFTD = 1050; K_10f_FTD = 20; Vf_mSHMT = 11440; K_thf_SHMT = 50; K_ser_SHMT = 600; Vr_mSHMT = 3e+07; K_gly_SHMT = 10000; K_2cf_SHMT = 3200; Vf_mFTS = 2000; K_thf_mFTS = 3; K_coo_mFTS = 43; Vr_mFTS = 6300
K_10f_mFTS = 22; k1_mNE = 0.03; k2_mNE = 20; Vm_GDC = 15000; K_thf_GDC = 50; K_gly_GDC = 3400; Vm_SDH = 15000; K_thf_SDH = 50; K_src_SDH = 320; Vm_DMGD = 15000; K_thf_DMGD = 50; K_dmg_DMGD = 50
Vf_mMTD = 180000; K_2cf_MTD = 2; Vr_MTD = 600000; K_1cf_MTD = 10; Vf_mMTCH = 790000; K_1cf_MTCH = 250; Vr_MTCH = 20000; K_10f_MTCH = 100; V_mser = 10000; K_mser = 5700; V_cser = 10000; K_cser = 5700
k_in_coo = 100; k_out_coo = 100; V_mgly = 10000; K_mgly = 5700; V_cgly = 10000; K_cgly = 5700; Vm_MS = 500; K_5mf_MS = 25; K_hcy_MS = 1; Ki_MS = 0.01; Vm_DHFR = 2000; K_dhf_DHFR = 0.5
K_NADPH_DHFR = 4; Vm_cFTD = 500; Vm_PGT = 24300; K_10f_PGT = 4.9; K_GAR_PGT = 520; Vm_cFTS = 3900; K_thf_cFTS = 3; K_coo_cFTS = 43; Vf_cSHMT = 5200; Vr_cSHMT = 1.5e+07; k1_cNE = 0.03; k2_cNE = 22
Vm_TS = 5000; K_DUMP_TS = 6.3; K_2cf_TS = 14; Vm_MTHFR = 5300; K_2cf_MTHFR = 50; K_NADPH_MTHFR = 16; Vf_cMTD = 80000; Vf_cMTCH = 500000; Vm_ART = 55000; K_10f_ART = 5.9; K_aic_ART = 100; Vm_BHMT = 2160
K_hcy_BHMT = 12; K_bet_BHMT = 100; Ki_BHMT = 0.01; Vm_MAT1 = 260; Km_MAT1 = 41; Vm_MAT3 = 220; Km_MAT3 = 300; Ka_MAT3 = 360; Vm_GNMT = 245; K_sam_GNMT = 32; K_gly_GNMT = 130; Ki_GNMT = 18
Vm_DNMT = 180; Km_DNMT = 1.4; Ki_DNMT = 1.4; Vf_SAHH = 5000; K_sah_SAHH = 10; Vr_SAHH = 5000; K_hcy_SAHH = 1; Vm_CBS = 402000; K_hcy_CBS = 1000; K_ser_CBS = 2000

Initial assignments
- c_thf = Fol / (2 * 0.75) - (c_5mf + c_2cf + c_1cf + c_10f + dhf)
- m_thf = Fol / (2 * 0.25) - (m_2cf + m_1cf + m_10f)